th2 (ZFIN:ZDB-GENE-050201-1)
Organism: Danio rerio
Type: Gene Ontology causal activity model

Annotated activities:
- th2 acts causally upstream of or within dopamine biosynthetic process [mutant phenotype: PMID 27539857]
- th2 acts causally upstream of or within serotonin biosynthetic process [mutant phenotype: PMID 23754283]
- th2 has tryptophan 5-monooxygenase activity [direct assay: PMID 23754283]